Nitroprusside
Oryctolagus cuniculus, Comparative Toxicogenomics Database, MeSH D009599

Nitroprusside results in increased activity of:
- CASP3 (PMID 19725096)

Nitroprusside results in increased expression of:
- TP53 (PMID 19725096)

Interactions in context:
- Acetylcysteine inhibits the reaction [Nitroprusside results in increased activity of CASP3] (PMID 19725096)
- [Nitroprusside results in increased abundance of Nitric Oxide] which results in increased expression of and results in increased activity of CASP3 protein (PMID 22293420)
- [Nitroprusside results in increased abundance of Nitric Oxide] which results in increased expression of CASP3 mRNA (PMID 22293420)
- pyrazolanthrone inhibits the reaction [[Nitroprusside results in increased abundance of Nitric Oxide] which results in increased expression of and results in increased activity of CASP3 protein] (PMID 22293420)
- pyrazolanthrone inhibits the reaction [[Nitroprusside results in increased abundance of Nitric Oxide] which results in increased expression of CASP3 mRNA] (PMID 22293420)
- Nitroprusside results in decreased activity of [GAPDH protein binds to GAPDH protein binds to GAPDH protein binds to GAPDH protein] (PMID 10403526)
- [[Nitroprusside results in increased abundance of Nitric Oxide] which co-treated with Dithiothreitol] results in decreased activity of [GAPDH protein binds to GAPDH protein binds to GAPDH protein binds to GAPDH protein] (PMID 10403526)
- [sodium arsenite co-treated with Dithiothreitol] inhibits the reaction [Nitroprusside results in decreased activity of [GAPDH protein binds to GAPDH protein binds to GAPDH protein binds to GAPDH protein]] (PMID 10403526)
- [Nitroprusside results in increased abundance of Nitric Oxide] which results in increased expression of RELA mRNA (PMID 22293420)
- pyrazolanthrone inhibits the reaction [[Nitroprusside results in increased abundance of Nitric Oxide] which results in increased expression of and results in increased activity of RELA protein] (PMID 22293420)
- Acetylcysteine inhibits the reaction [Nitroprusside results in increased expression of TP53] (PMID 19725096)
- [Nitroprusside results in increased abundance of Nitric Oxide] which results in increased expression of TP53 protein (PMID 22293420)
- pyrazolanthrone inhibits the reaction [[Nitroprusside results in increased abundance of Nitric Oxide] which results in increased expression of TP53 protein] (PMID 22293420)

Effects on cell and tissue processes:
- Acetylcysteine inhibits the reaction [Nitroprusside results in increased apoptotic process], in Chondrocytes (PMID 19725096)
- Buthionine Sulfoximine inhibits the reaction [Acetylcysteine inhibits the reaction [Nitroprusside results in increased apoptotic process]], in Chondrocytes (PMID 19725096)
- Nitroprusside results in increased apoptotic process, in Chondrocytes (PMID 19725096)
- Acetylcysteine inhibits the reaction [Nitroprusside results in increased response to oxidative stress], in Chondrocytes (PMID 19725096)
- Buthionine Sulfoximine inhibits the reaction [Acetylcysteine inhibits the reaction [Nitroprusside results in increased response to oxidative stress]], in Chondrocytes (PMID 19725096)
- Nitroprusside results in increased response to oxidative stress, in Chondrocytes (PMID 19725096)
